MNXR166033: reaction in the MetaNetX namespace

Reaction: a 5'-end (N(7)-methyl 5'-triphosphoguanosine)-(purine-ribonucleoside) in mRNA + S-adenosyl-L-methionine = a 5'-end (N(7)-methyl 5'-triphosphoguanosine)-(2'-O-methyl-purine-ribonucleoside) in mRNA + S-adenosyl-L-homocysteine
Not balanced or not checked.

The same reaction in each source database:
- Rhea 19617: a 5'-end (N(7)-methyl 5'-triphosphoguanosine)-(purine-ribonucleoside) in mRNA + S-adenosyl-L-methionine = a 5'-end (N(7)-methyl 5'-triphosphoguanosine)-(2'-O-methyl-purine-ribonucleoside) in mRNA + S-adenosyl-L-homocysteine + H(+)
